MNXR119132: protein-N(pi)-phosphohistidine--lactose phosphotransferase

Reaction: lactose [side 1] + an [HPr protein]-Npi-phospho-L-histidine [side 2] = lactose 6-phosphate [side 2] + an [HPr]-L-histidine [side 2]
Mass and charge balanced. Transport between compartments.
EC numbers: 2.7.1.207 (protein-N(pi)-phosphohistidine--lactose phosphotransferase)

The same reaction in each source database:
- MetaCyc RXN-15085: an [HPr protein]-Npi-phospho-L-histidine [inside] + lactose [outside] => lactose 6'-phosphate [inside] + an [HPr]-L-histidine [inside]
